# haloalkane dehalogenase
KEGG ortholog K01563
Symbol: dhaA
EC: 3.8.1.5

## Reactions catalysed
  1,2-Dichloroethane + H2O <=> 2-Chloroethanol + Hydrochloric acid (R05284)
  trans-1,3-Dichloropropene + H2O <=> trans-3-Chloro-2-propene-1-ol + Hydrochloric acid (R05367)
  cis-1,3-Dichloropropene + H2O <=> cis-3-Chloro-2-propene-1-ol + Hydrochloric acid (R05368)
  1,3,4,6-Tetrachloro-1,4-cyclohexadiene + H2O <=> 2,4,5-Trichloro-2,5-cyclohexadiene-1-ol + Hydrochloric acid (R05369)
  2,4,5-Trichloro-2,5-cyclohexadiene-1-ol + H2O <=> 2,5-Dichloro-2,5-cyclohexadiene-1,4-diol + Hydrochloric acid (R05370)
  beta-1,2,3,4,5,6-Hexachlorocyclohexane + H2O <=> beta-2,3,4,5,6-Pentachlorocyclohexanol + Hydrochloric acid (R07669)
  beta-2,3,4,5,6-Pentachlorocyclohexanol + H2O <=> beta-2,3,5,6-Tetrachloro-1,4-cyclohexanediol + Hydrochloric acid (R07670)

## Pathways
  Chlorocyclohexane and chlorobenzene degradation (map00361)
  Chloroalkane and chloroalkene degradation (map00625)
  Metabolic pathways (map01100)
  Microbial metabolism in diverse environments (map01120)

## Functional classification
  Enzymes > 3. Hydrolases > 3.8  Acting on halide bonds > 3.8.1  In carbon-halide compounds > 3.8.1.5  haloalkane dehalogenase

## Genes in model organisms
  Mycobacterium tuberculosis H37Rv: Rv1833c, Rv2296, dhaA

## Cross-references
  COG: COG0596
  GO: 0018786

## References
  Janssen DB et al. Cloning of 1,2-dichloroethane degradation genes of Xanthobacter autotrophicus GJ10 and expression and sequencing of the dhlA gene. J Bacteriol 171:6791-9 (1989) PMID:2687254
  Kumari R et al. Cloning and characterization of lin genes responsible for the degradation of Hexachlorocyclohexane isomers by Sphingomonas paucimobilis strain B90. Appl Environ Microbiol 68:6021-8 (2002) doi:10.1128/AEM.68.12.6021-6028.2002
